Pathway: pyruvate fermentation to lactate
Organism: Staphylococcus saprophyticus subsp. saprophyticus (strain ATCC 15305 / DSM 20229 / NCIMB 8711 / NCTC 7292 / S-41)

Class: Fermentation

Sub-pathway: (S)-lactate from pyruvate
Step 1 of 1: L-lactate dehydrogenase, gene ldh (SSP1001), UniProt Q49YJ3, EC 1.1.1.27
  (S)-lactate + NAD(+) = pyruvate + NADH + H(+) [RHEA:23444]
  Regulation: Allosterically activated by fructose 1,6-bisphosphate (FBP).
  Location: Cytoplasm
  Function: Catalyzes the conversion of lactate to pyruvate.
  Evidence for the pathway: by sequence model
